# Leishmaniasis - Homo sapiens (human)
KEGG pathway hsa05140
Organism: Homo sapiens (human) (Eukaryotes > Animals > Mammals > Primates)
Class: Human Diseases > Infectious disease: parasitic

Leishmania is an intracellular protozoan parasite of macrophages that causes visceral, mucosal, and cutaneous diseases. The parasite is transmitted to humans by sandflies, where they survive and proliferate intracellularly by deactivating the macrophage. Successful infection of Leishmania is achieved by alteration of signaling events in the host cell, leading to enhanced production of the autoinhibitory molecules like TGF-beta and decreased induction of cytokines such as IL12 for protective immunity. Nitric oxide production is also inhibited. In addition, defective expression of major histocompatibility complex (MHC) genes silences subsequent T cell activation mediated by macrophages, resulting in abnormal immune responses.

## Interactions and regulation
* Key: -> activation, -| inhibition, => induced expression, =| repressed expression, --- binding, -+- dissociation, ..> indirect effect, -/- lost interaction, ... state change.
* TLR2/TLR4 -> MYD88
* TLR2/TLR4 -> NOS2 (indirect effect)
* MYD88 -> IRAK1/IRAK4
* IRAK1/IRAK4 -> TRAF6
* TRAF6 -> the complex of TAB1/TAB2 + MAP3K7
* the complex of TAB1/TAB2 + MAP3K7 -> NFKBIA/NFKBIB (phosphorylation, indirect effect)
* NFKBIA/NFKBIB -+- NFKB1/RELA
* NFKB1/RELA => IL1A; IL1B; IL12A/IL12B; TNF
* NOS2 -> Nitric oxide
* IL4 -| NOS2 (indirect effect)
* IL10 -| NOS2 (indirect effect)
* C3 --- CR1/CR1L
* CR1/CR1L -> PTGS2 (indirect effect)
* PTGS2 -> Prostaglandin E2
* C3 --- ITGAM/ITGB2
* ITGAM/ITGB2 -> PTGS2 (indirect effect)
* TGFB1/TGFB2/TGFB3 -| NOS2 (indirect effect)
* IGH --- FCGR1A group (FCGR1A, FCGR2A, FCGR3A, FCGR3B, FCGR2C)
* FCGR1A group -> MAPK14 group (MAPK14, MAPK11, MAPK13, MAPK12); PTGS2 (indirect effect)
* MAPK14 group => NOS2; IL12A/IL12B
* EEF1A1/EEF1A2 -> PTPN6
* PTPN6 -| MAPK1/MAPK3; JAK1/JAK2 (dephosphorylation)
* MAPK1/MAPK3 -> ELK1; JUN (phosphorylation)
* ELK1 => FOS
* JAK1/JAK2 -> STAT1 (phosphorylation)
* STAT1 => NOS2; IL12A/IL12B; HLA-DMA group (HLA-DMA, HLA-DMB, HLA-DOA, HLA-DOB, HLA-DPA1, HLA-DPB1, HLA-DQA1, HLA-DQA2, HLA-DQB1, HLA-DRA, HLA-DRB1, HLA-DRB3, HLA-DRB4, HLA-DRB5)
* N-Acylsphingosine -| PRKCB
* N-Acylsphingosine -| MAPK1/MAPK3 (indirect effect)
* PRKCB -> the complex of NCF2 + NCF4 + NCF1
* PRKCB -> MAPK1/MAPK3 (phosphorylation)
* the complex of NCF2 + NCF4 + NCF1 -+- the complex of CYBB + CYBA
* IFNG --- the complex of IFNGR1 + IFNGR2
* the complex of IFNGR1 + IFNGR2 --- JAK1/JAK2
* the complex of IFNGR1 + IFNGR2 => MARCKSL1 (indirect effect)

## Genes
* IGH (102723407): immunoglobulin heavy variable 4-38-2-like [K06856]
* TAB1 (10454): TGF-beta activated kinase 1 (MAP3K7) binding protein 1 [K04403]
* CR1 (1378): complement C3b/C4b receptor 1 (Knops blood group) [K04011]
* CR1L (1379): complement C3b/C4b receptor 1 like [K04011]
* MAPK14 (1432): mitogen-activated protein kinase 14 [K04441; EC 2.7.11.24]
* CYBA (1535): cytochrome b-245 alpha chain [K08009]
* CYBB (1536): cytochrome b-245 beta chain [K21421; EC 1.-.-.-]
* EEF1A1 (1915): eukaryotic translation elongation factor 1 alpha 1 [K03231]
* EEF1A2 (1917): eukaryotic translation elongation factor 1 alpha 2 [K03231]
* ELK1 (2002): ETS transcription factor ELK1 [K04375]
* FCGR1A (2209): Fc gamma receptor Ia [K06498]
* FCGR2A (2212): Fc gamma receptor IIa [K06472]
* FCGR3A (2214): Fc gamma receptor IIIa [K06463]
* FCGR3B (2215): Fc gamma receptor IIIb [K06463]
* TAB2 (23118): TGF-beta activated kinase 1 (MAP3K7) binding protein 2 [K04404]
* FOS (2353): Fos proto-oncogene, AP-1 transcription factor subunit [K04379]
* HLA-DMA (3108): major histocompatibility complex, class II, DM alpha [K06752]
* HLA-DMB (3109): major histocompatibility complex, class II, DM beta [K06752]
* HLA-DOA (3111): major histocompatibility complex, class II, DO alpha [K06752]
* HLA-DOB (3112): major histocompatibility complex, class II, DO beta [K06752]
* HLA-DPA1 (3113): major histocompatibility complex, class II, DP alpha 1 [K06752]
* HLA-DPB1 (3115): major histocompatibility complex, class II, DP beta 1 [K06752]
* HLA-DQA1 (3117): major histocompatibility complex, class II, DQ alpha 1 [K06752]
* HLA-DQA2 (3118): major histocompatibility complex, class II, DQ alpha 2 [K06752]
* HLA-DQB1 (3119): major histocompatibility complex, class II, DQ beta 1 [K06752]
* HLA-DQB2 (3120): major histocompatibility complex, class II, DQ beta 2 [K06752]
* HLA-DRA (3122): major histocompatibility complex, class II, DR alpha [K06752]
* HLA-DRB1 (3123): major histocompatibility complex, class II, DR beta 1 [K06752]
* HLA-DRB3 (3125): major histocompatibility complex, class II, DR beta 3 [K06752]
* HLA-DRB4 (3126): major histocompatibility complex, class II, DR beta 4 [K06752]
* HLA-DRB5 (3127): major histocompatibility complex, class II, DR beta 5 [K06752]
* IFNG (3458): interferon gamma [K04687]
* IFNGR1 (3459): interferon gamma receptor 1 [K05132]
* IFNGR2 (3460): interferon gamma receptor 2 [K05133]
* IL1A (3552): interleukin 1 alpha [K04383]
* IL1B (3553): interleukin 1 beta [K04519]
* IL4 (3565): interleukin 4 [K05430]
* IL10 (3586): interleukin 10 [K05443]
* IL12A (3592): interleukin 12A [K05406]
* IL12B (3593): interleukin 12B [K05425]
* IRAK1 (3654): interleukin 1 receptor associated kinase 1 [K04730; EC 2.7.11.1]
* ITGA4 (3676): integrin subunit alpha 4 [K06483]
* ITGAM (3684): integrin subunit alpha M [K06461]
* ITGB1 (3688): integrin subunit beta 1 [K05719]
* ITGB2 (3689): integrin subunit beta 2 [K06464]
* JAK1 (3716): Janus kinase 1 [K11217; EC 2.7.10.2]
* JAK2 (3717): Janus kinase 2 [K04447; EC 2.7.10.2]
* JUN (3725): Jun proto-oncogene, AP-1 transcription factor subunit [K04448]
* MYD88 (4615): MYD88 innate immune signal transduction adaptor [K04729]
* NCF2 (4688): neutrophil cytosolic factor 2 [K08010]
* NCF4 (4689): neutrophil cytosolic factor 4 [K08012]
* NFKB1 (4790): nuclear factor kappa B subunit 1 [K02580]
* NFKBIA (4792): NFKB inhibitor alpha [K04734]
* NFKBIB (4793): NFKB inhibitor beta [K02581]
* NOS2 (4843): nitric oxide synthase 2 [K13241; EC 1.14.13.39]
* IRAK4 (51135): interleukin 1 receptor associated kinase 4 [K04733; EC 2.7.11.1]
* PRKCB (5579): protein kinase C beta [K19662; EC 2.7.11.13]
* MAPK1 (5594): mitogen-activated protein kinase 1 [K04371; EC 2.7.11.24]
* MAPK3 (5595): mitogen-activated protein kinase 3 [K04371; EC 2.7.11.24]
* MAPK11 (5600): mitogen-activated protein kinase 11 [K04441; EC 2.7.11.24]
* MAPK13 (5603): mitogen-activated protein kinase 13 [K04441; EC 2.7.11.24]
* PTGS2 (5743): prostaglandin-endoperoxide synthase 2 [K11987; EC 1.14.99.1]
* PTPN6 (5777): protein tyrosine phosphatase non-receptor type 6 [K05697; EC 3.1.3.48]
* RELA (5970): RELA proto-oncogene, NF-kB subunit [K04735]
* MAPK12 (6300): mitogen-activated protein kinase 12 [K04441; EC 2.7.11.24]
* MARCKSL1 (65108): MARCKS like 1 [K13536]
* NCF1 (653361): neutrophil cytosolic factor 1 [K08011]
* STAT1 (6772): signal transducer and activator of transcription 1 [K11220]
* MAP3K7 (6885): mitogen-activated protein kinase kinase kinase 7 [K04427; EC 2.7.11.25]
* TGFB1 (7040): transforming growth factor beta 1 [K13375]
* TGFB2 (7042): transforming growth factor beta 2 [K13376]
* TGFB3 (7043): transforming growth factor beta 3 [K13377]
* TLR2 (7097): toll like receptor 2 [K10159]
* TLR4 (7099): toll like receptor 4 [K10160]
* TNF (7124): tumor necrosis factor [K03156]
* C3 (718): complement C3 [K03990]
* TRAF6 (7189): TNF receptor associated factor 6 [K03175; EC 2.3.2.27]
* FCGR2C (9103): Fc gamma receptor IIc (gene/pseudogene) [K16824]

## Compounds on the reference map, across all species
Calcium cation; N-Acylsphingosine; Arachidonate; Nitric oxide; Prostaglandin E2; Phosphatidylserine

## Diseases
* Leishmaniasis (H00359)

## Related pathways
* Arachidonic acid metabolism; MAPK signaling pathway; Calcium signaling pathway; Ubiquitin mediated proteolysis; Phagosome; Complement and coagulation cascades; Toll-like receptor signaling pathway; JAK-STAT signaling pathway; Fc gamma R-mediated phagocytosis

## References
* Cunningham AC. Parasitic adaptive mechanisms in infection by leishmania. Exp Mol Pathol 72:132-41 (2002) doi:10.1006/exmp.2002.2418
* Nandan D et al. Exploitation of host cell signaling machinery: activation of macrophage phosphotyrosine phosphatases as a novel mechanism of molecular microbial pathogenesis. J Leukoc Biol 67:464-70 (2000) doi:10.1002/jlb.67.4.464
* Nandan D and Reiner NE. Attenuation of gamma interferon-induced tyrosine phosphorylation in mononuclear phagocytes infected with Leishmania donovani: selective inhibition of signaling through Janus kinases and Stat1. Infect Immun 63:4495-500 (1995) PMID:7591091
* Nandan D et al. Activation of phosphotyrosine phosphatase activity attenuates mitogen-activated protein kinase signaling and inhibits c-FOS and nitric oxide synthase expression in macrophages infected with Leishmania donovani. Infect Immun 67:4055-63 (1999) doi:10.1128/IAI.67.8.4055-4063.1999
* Reiner NE. Altered cell signaling and mononuclear phagocyte deactivation during intracellular infection. Immunol Today 15:374-81 (1994) PMID:7916951
* Nandan D and Reiner NE. Leishmania donovani engages in regulatory interference by targeting macrophage protein tyrosine phosphatase SHP-1. Clin Immunol 114:266-77 (2005) doi:10.1016/j.clim.2004.07.017
* Kima PE. The amastigote forms of Leishmania are experts at exploiting host cell processes to establish infection and persist. Int J Parasitol 37:1087-96 (2007) doi:10.1016/j.ijpara.2007.04.007
* Forget G et al. Proteasome-mediated degradation of STAT1alpha following infection of macrophages with Leishmania donovani. J Biol Chem 280:30542-9 (2005) doi:10.1074/jbc.M414126200
* Cameron P et al. Inhibition of lipopolysaccharide-induced macrophage IL-12 production by Leishmania mexicana amastigotes: the role of cysteine peptidases and the NF-kappaB signaling pathway. J Immunol 173:3297-304 (2004) doi:10.4049/jimmunol.173.5.3297
* Tuon FF et al. Toll-like receptors and leishmaniasis. Infect Immun 76:866-72 (2008) doi:10.1128/IAI.01090-07
* Kropf P et al. Infection of C57BL/10ScCr and C57BL/10ScNCr mice with Leishmania major reveals a role for Toll-like receptor 4 in the control of parasite replication. J Leukoc Biol 76:48-57 (2004) doi:10.1189/jlb.1003484
* Feng GJ et al. Extracellular signal-related kinase (ERK) and p38 mitogen-activated protein (MAP) kinases differentially regulate the lipopolysaccharide-mediated induction of inducible nitric oxide synthase and IL-12 in macrophages: Leishmania phosphoglycans subvert macrophage IL-12 production by targeting ERK MAP kinase. J Immunol 163:6403-12 (1999)
* Olivier M et al. Subversion mechanisms by which Leishmania parasites can escape the host immune response: a signaling point of view. Clin Microbiol Rev 18:293-305 (2005) doi:10.1128/CMR.18.2.293-305.2005
* Matte C et al. Leishmania donovani-induced macrophages cyclooxygenase-2 and prostaglandin E2 synthesis. Parasite Immunol 23:177-84 (2001) doi:10.1046/j.1365-3024.2001.00372.x
* Ghosh S et al. Leishmania donovani suppresses activated protein 1 and NF-kappaB activation in host macrophages via ceramide generation: involvement of extracellular signal-regulated kinase. Infect Immun 70:6828-38 (2002) doi:10.1128/IAI.70.12.6828-6838.2002
* Bogdan C and Rollinghoff M. The immune response to Leishmania: mechanisms of parasite control and evasion. Int J Parasitol 28:121-34 (1998) PMID:9504340
* Blanchette J et al. Regulation of macrophage nitric oxide production by the protein tyrosine phosphatase Src homology 2 domain phosphotyrosine phosphatase 1 (SHP-1). Immunology 127:123-33 (2009) doi:10.1111/j.1365-2567.2008.02929.x
* Alexander J et al. Leishmania species: models of intracellular parasitism. J Cell Sci 112 Pt 18:2993-3002 (1999)
* Denkers EY and Butcher BA. Sabotage and exploitation in macrophages parasitized by intracellular protozoans. Trends Parasitol 21:35-41 (2005) doi:10.1016/j.pt.2004.10.004
* Lodge R et al. Leishmania donovani lipophosphoglycan blocks NADPH oxidase assembly at the phagosome membrane. Cell Microbiol 8:1922-31 (2006) doi:10.1111/j.1462-5822.2006.00758.x
* de Freitas Balanco JM et al. Apoptotic mimicry by an obligate intracellular parasite downregulates macrophage microbicidal activity. Curr Biol 11:1870-3 (2001) doi:10.1016/S0960-9822(01)00563-2
* Kane MM and Mosser DM. Leishmania parasites and their ploys to disrupt macrophage activation. Curr Opin Hematol 7:26-31 (2000) doi:10.1097/00062752-200001000-00006
* de Almeida MC et al. Leishmanial infection: analysis of its first steps. A review. Mem Inst Oswaldo Cruz 98:861-70 (2003) doi:10.1590/S0074-02762003000700001
